Ccl21c (MGI:MGI:1891386)
GO-CAM causal activity model. Organism: Mus musculus.

Other statements:
- Ccl21c (located in extracellular matrix) [sequence similarity: GO_REF:0000008]